Curated chemical-gene interactions, Comparative Toxicogenomics Database
Organism: Rattus norvegicus

The compound results in increased expression of mRNA:
- Bmp4, Cdx2, Krt19, Muc2, Tff2 (PMID 25973022)
- Egr1, Fos (PMID 8670150)
- Abcb11 (PMID 12135489)
- Abcc3 (PMID 12809945)

The compound analog results in increased expression of mRNA:
- Abcc2 (PMID 11897625)
- Cpt1a (PMID 32738331)

The compound results in increased expression of protein:
- Il6, Tnf (PMID 25973022)

The compound analog results in decreased expression of protein:
- Cd36 (PMID 32738331)

The compound analog results in increased expression of protein:
- Cpt1a (PMID 32738331)

The compound affects the secretion of protein:
- Edn3 (PMID 15949640)

The compound results in increased activity of protein:
- Nr1i2 (PMID 15718292)

Interactions in context:
- Troglitazone inhibits the reaction [ABCB11 protein results in increased export of the compound] (PMID 29146462)
- ATP7B gene mutant form results in decreased secretion of the compound (PMID 17303181)
- CYP27A1 protein results in increased chemical synthesis of the compound (PMID 12368294)
- [CYP3A23-3A1 gene mutant form co-treated with CYP3A2 gene mutant form] results in increased chemical synthesis of and results in decreased degradation of and results in increased abundance of the compound (PMID 34461081)
- the compound inhibits the reaction [SLC10A1 protein results in increased uptake of Taurocholic Acid] (PMID 19464309)
- SLC10A1 protein results in increased transport of the compound (PMID 24211540)
- the compound inhibits the reaction [SLC10A2 protein results in increased uptake of Taurocholic Acid] (PMID 19464309)
- SLC10A4 protein results in increased uptake of the compound (PMID 23589386)
- the compound inhibits the reaction [SLCO1A1 protein results in increased uptake of Taurocholic Acid] (PMID 19464309)
- the compound inhibits the reaction [SLCO1A2 protein results in increased uptake of estradiol-17 beta-glucuronide] (PMID 19464309)
- the compound inhibits the reaction [SLCO1A2 protein results in increased uptake of Taurocholic Acid] (PMID 19464309)
- the compound inhibits the reaction [SLCO1B3 protein results in increased uptake of estradiol-17 beta-glucuronide] (PMID 19464309)
- the compound inhibits the reaction [SLCO1B3 protein results in increased uptake of Taurocholic Acid] (PMID 19464309)
- STAR protein results in increased chemical synthesis of the compound (PMID 12368294)

Effects on cell and tissue processes:
- [the compound analog results in increased protein phosphorylation] which results in increased acetyl-CoA carboxylase activity, in Hepatocytes, Cells, Cultured (PMID 32738331)
- the compound analog inhibits the reaction [Oleic Acid results in decreased aerobic respiration], in Liver, Hepatocytes, Cells, Cultured (PMID 32738331)
- [the compound analog results in increased protein phosphorylation] which results in increased AMP-activated protein kinase activity, in Hepatocytes, Cells, Cultured (PMID 32738331)
- [2,2',4,4'-tetrabromodiphenyl ether affects bile acid metabolic process] which results in decreased abundance of the compound, in Blood (PMID 32679240)
- [[2,3,5,4'-tetrahydroxystilbene-2-O-beta-D-glucopyranoside co-treated with Emodin] affects bile acid metabolic process] which results in increased abundance of the compound, in Liver (PMID 35753641)
- [bisphenol A affects bile acid metabolic process] which results in decreased abundance of the compound, in Serum (PMID 33985639)
- [chrysophanic acid affects bile acid metabolic process] which results in increased abundance of the compound, in Hepatocytes, Cells, Cultured (PMID 28161596)
- [Cyclosporine affects bile acid metabolic process] which results in increased abundance of the compound, in Hepatocytes, Cells, Cultured (PMID 28161596)
- [Emodin affects bile acid metabolic process] which results in increased abundance of the compound, in Hepatocytes, Cells, Cultured (PMID 28161596)
- [Ethanol affects bile acid metabolic process] which results in increased abundance of the compound, in Fetus, Serum (PMID 34217791)
- [Ethanol affects bile acid metabolic process] which results in increased abundance of the compound, in Serum (PMID 34217791)
- [[Isoniazid co-treated with Rifampin co-treated with Pyrazinamide co-treated with Ethambutol] affects bile acid metabolic process] which affects the abundance of the compound, in Liver (PMID 35835356)
- [[Isoniazid co-treated with Rifampin co-treated with Pyrazinamide co-treated with Ethambutol] affects bile acid metabolic process] which affects the abundance of the compound, in Serum (PMID 35835356)
- [physcione affects bile acid metabolic process] which results in increased abundance of the compound, in Hepatocytes, Cells, Cultured (PMID 28161596)
- [Rifampin affects bile acid metabolic process] which affects the abundance of the compound, in Serum (PMID 35544702)
- [Rifampin affects bile acid metabolic process] which affects the abundance of the compound, in Bile Ducts (PMID 35544702)
- [Rifampin affects bile acid metabolic process] which affects the abundance of the compound, in Bile Canaliculi (PMID 35544702)
- [[Rifampin affects bile acid metabolic process] which affects the abundance of the compound] which results in decreased abundance of Taurocholic Acid, in Bile Ducts (PMID 35544702)
- [[Rifampin affects bile acid metabolic process] which affects the abundance of the compound] which results in decreased abundance of Taurocholic Acid, in Bile Canaliculi (PMID 35544702)
- tanshinone inhibits the reaction [[[Rifampin affects bile acid metabolic process] which affects the abundance of the compound] which results in decreased abundance of Taurocholic Acid], in Bile Ducts (PMID 35544702)
- tanshinone inhibits the reaction [[[Rifampin affects bile acid metabolic process] which affects the abundance of the compound] which results in decreased abundance of Taurocholic Acid], in Bile Canaliculi (PMID 35544702)
- [[Zinc co-treated with Copper co-treated with Manganese co-treated with Potassium Dichromate co-treated with Nickel co-treated with Cadmium co-treated with Lead co-treated with Mercury] affects bile acid metabolic process] which results in increased abundance of the compound, in Liver (PMID 30090589)
- [1-Naphthylisothiocyanate results in decreased canalicular bile acid transport] which results in increased abundance of the compound, in Hepatocytes, Cells, Cultured (PMID 27702592)
- [1-Naphthylisothiocyanate results in decreased canalicular bile acid transport] which results in increased abundance of the compound, in Liver (PMID 27702592)
- dorsomorphin inhibits the reaction [[1-Naphthylisothiocyanate results in decreased canalicular bile acid transport] which results in increased abundance of the compound], in Liver (PMID 27702592)
- the compound affects the reaction [Cyclosporine results in decreased cell population proliferation], in Hepatocytes (PMID 26055650)
- the compound analog inhibits the reaction [Oleic Acid results in increased lipid oxidation], in Liver, Hepatocytes, Cells, Cultured (PMID 32738331)
- the compound analog inhibits the reaction [[Oleic Acid results in increased lipid oxidation] which results in increased abundance of Malondialdehyde], in Liver, Hepatocytes, Cells, Cultured (PMID 32738331)
- the compound analog results in increased negative regulation of long-chain fatty acid import into cell, in Hepatocytes, Cells, Cultured (PMID 32738331)
- [Diethylhexyl Phthalate results in increased positive regulation of bile acid biosynthetic process] which results in increased abundance of the compound (PMID 16038268)
- the compound analog results in increased positive regulation of cell population proliferation, in Hepatocytes, Cells, Cultured (PMID 32738331)
- etomoxir inhibits the reaction [the compound analog inhibits the reaction [Oleic Acid results in increased positive regulation of cell population proliferation]], in Liver, Hepatocytes, Cells, Cultured (PMID 32738331)
- etomoxir inhibits the reaction [the compound analog results in increased positive regulation of cell population proliferation], in Hepatocytes, Cells, Cultured (PMID 32738331)
- the compound analog inhibits the reaction [Oleic Acid results in increased positive regulation of sequestering of triglyceride], in Liver, Hepatocytes, Cells, Cultured (PMID 32738331)
- the compound analog results in increased protein phosphorylation, in Hepatocytes, Cells, Cultured (PMID 32738331)

Compound: Bile Acids and Salts (MeSH D001647)
